SgvM, SAM-dependent C-methyltransferase (MITE MITE0000554; uniprot R9UTR3, genpept AGN74875.1)

Organism: Streptomyces griseoviridis
Cluster: griseoviridin, fijimycin A (MIBiG BGC0000459)
Cofactors: SAM, Zn
Methylates C-3 of the α-keto acid 4-methyl-2-oxovalerate; the product is transaminated to (R)-3-methyl-L-leucine, a building block of viridogrisein. SgvM shows high promiscuity and can modify a variety of 2-oxo acids

Reaction 1: methylation. C-methylation of C-3 of 4-methyl-2-oxovalerate to give (3R)-3,4-dimethyl-2-oxopentanoate
  CC(C)CC(=O)C(=O)O => CC(C)C(C)C(=O)C(=O)O (3,4-dimethyl-2-oxopentanoate; the precursor of (R)-3-methyl-L-leucine after transamination) [intermediate]
  O=C(O)C(=O)Cc1ccccc1 => CC(C(=O)C(=O)O)c1ccccc1 (Conversion of non-natural substrate phenylpyruvate into 3-methylphenylpyruvate)
  reaction SMARTS: [#6:1]-[#6:2](-[#6:4](-[#8:6])=[#8:5])=[#8:3]>>[#6:1](-[#6])-[#6:2](-[#6:4](-[#8:6])=[#8:5])=[#8:3]
  evidence: In vitro assay; doi:10.1002/anie.201609375, doi:10.1002/cbic.202400258

References: doi:10.1002/anie.201609375, doi:10.1002/cbic.202400258, doi:10.1038/s41467-023-40980-w, doi:10.1002/cbic.201200584